CXCR3: pathway-derived functional interactions
Reactome functional interaction network. Organism: Homo sapiens.

- CXCR3 acts on [activation, same complex, shared input] CCL11, CXCL13, GNAI1, GNAI2, GNAI3, GNB1, GNG2.
- CXCR3 acts on [activation] GNAO1, GNAZ, MAP2K3, MAP2K6.
- CXCR3 inhibits (-) [inhibition, same complex, shared input] CXCL10.
- CXCR3 is acted on by [activation] ARRB1, DNM1.
- CXCR3 is acted on by [expression control] CTCF, EP300, JUND, MEF2A, MEF2C, NANOG, RAD21, SP1, SPI1, TAF1, TAF7, TCF12.
- CXCR3 is functionally linked, without direction, to [same complex, shared input] CXCL11, CXCL9, GNAT3, PF4.
- CXCR3 is inhibited by (-) [inhibition] GPSM1, GPSM3.